Organism: Burkholderia mallei (strain NCTC 10229)

Sub-pathway: L-glutamate 5-semialdehyde from L-glutamate
Step 1 of 2: Glutamate 5-kinase, gene proB (BMA10229_A1302), UniProt A2S5R7, EC 2.7.2.11
  L-glutamate + ATP = L-glutamyl 5-phosphate + ADP [RHEA:14877]
  Location: Cytoplasm
  Evidence for the pathway: by sequence model

Pathway: L-proline biosynthesis (amino-acid biosynthesis) in Burkholderia mallei (strain NCTC 10229).
